# P-granule-associated novel protein 1
KEGG ortholog K29050
Symbol: PAN1
